Rouhimoghadam2018 - GPR30/PI3K/MAPK/STAT signaling pathway in normal and cancer cells (BioModels MODEL2002250001) (part 2 of 5)

Publication: PMID 30050469

In the current study, we aimed to simulate the GPR30/PI3K/MAPK/STAT signaling pathway in normal and cancer cells by the use of ordinary differential equation modeling. In addition, we planned to show that MAPK activation pattern is different between normal and cancer models.
Publication: Tamoxifen-Induced Apoptosis of MCF-7 Cells via GPR30/PI3K/MAPKs Interactions: Verification by ODE Modeling and RNA Sequencing. | Rouhimoghadam M, Safarian S, Carroll JS, Sheibani N, Bidkhori G | Frontiers in physiology , 1/ 2018 , Volume 9 , pages: 907 , PubMed ID: 30050469 | Department of Cell and Molecular Biology, School of Biology, College of Science, University of Tehran, Tehran, Iran. | Tamoxifen (Nolvadex) is one of the most widely used and effective therapeutic agent for breast cancer. It benefits nearly 75% of patients with estrogen receptor (ER)-positive breast cancer that receive this drug. Its effectiveness is mainly attributed to its capacity to function as an ER antagonist, blocking estrogen binding sites on the receptor, and inhibiting the proliferative action of the receptor-hormone complex. Although, tamoxifen can induce apoptosis in breast cancer cells via upregulation of pro-apoptotic factors, it can also promote uterine hyperplasia in some women. Thus, tamoxifen as a multi-functional drug could have different effects on cells based on the utilization of effective concentrations or availability of specific co-factors. Evidence that tamoxifen functions as a GPR30 (G-Protein Coupled Receptor 30) agonist activating adenylyl cyclase and EGFR (Epidermal Growth Factor Receptor) intracellular signaling networks, provides yet another means of explaining the multi-functionality of tamoxifen. Here ordinary differential equation (ODE) modeling, RNA sequencing and real time qPCR analysis were utilized to establish the necessary data for gene network mapping of tamoxifen-stimulated MCF-7 cells, which express the endogenous ER and GPR30. The gene set enrichment analysis and pathway analysis approaches were used to categorize transcriptionally upregulated genes in biological processes. Of the 2,713 genes that were significantly upregulated following a 48 h incubation with 250 μM tamoxifen, most were categorized as either growth-related or pro-apoptotic intermediates that fit into the Tp53 and/or MAPK signaling pathways. Collectively, our results display that the effects of tamoxifen on the breast cancer MCF-7 cell line are mediated by the activation of important signaling pathways including Tp53 and MAPKs to induce apoptosis.

38. r50: Raf1active-MEK => Raf1active + pMEK
   rate = mwe09de3f0_8cef_4ce0_8060_c0a328abbb16 * Function_for_r50(mw4628f984_eb87_4922_9760_4975095ce6eb, mw7e974605_8d9c_4250_8f69_072aab1f24f7, mwe09de3f0_8cef_4ce0_8060_c0a328abbb16)
   with mw7e974605_8d9c_4250_8f69_072aab1f24f7 = 3.5
39. r51: Raf1active + pMEK <=> Raf1active-pMEK
   rate = mwe09de3f0_8cef_4ce0_8060_c0a328abbb16 * Function_for_r51(mw11cdaca9_941c_4a59_ba2a_3bfeafb65aeb, mw12ba4000_d452_420c_be63_96d2848aca32, mw58c37b3e_91e7_445e_846e_77cd0b2320af, mw9b25f809_18a1_4c14_8f4b_cf18e6d93c28, mwaff92910_ed3d_40b9_a29c_e4866167e828, mwe09de3f0_8cef_4ce0_8060_c0a328abbb16)
   with mw11cdaca9_941c_4a59_ba2a_3bfeafb65aeb = 4, mw58c37b3e_91e7_445e_846e_77cd0b2320af = 0.01833
40. r52: Raf1active-pMEK => Raf1active + ppMEK
   rate = mwe09de3f0_8cef_4ce0_8060_c0a328abbb16 * Function_for_r52(mw12ba4000_d452_420c_be63_96d2848aca32, mw432640ec_11b9_484d_ba26_415538ab9a10, mwe09de3f0_8cef_4ce0_8060_c0a328abbb16)
   with mw432640ec_11b9_484d_ba26_415538ab9a10 = 2.9
41. r53: ppMEK + ERK <=> ppMEK-ERK
   rate = mwe09de3f0_8cef_4ce0_8060_c0a328abbb16 * Function_for_r53(mw11bb74b8_d908_46f0_ac4d_06e8dd1aa5ae, mw7e23b961_186b_47a0_a8b5_5e9957766792, mwb44117f5_20b2_495e_adf3_3467cd119fd6, mwcedf8ecd_67bd_4b91_aa04_d58782dec2a4, mwe09de3f0_8cef_4ce0_8060_c0a328abbb16, mwf816df4c_4593_4d23_990f_0d7c15ddde5d)
   with mw11bb74b8_d908_46f0_ac4d_06e8dd1aa5ae = 3, mwb44117f5_20b2_495e_adf3_3467cd119fd6 = 0.033
42. r54: ppMEK-ERK => ppMEK + pERK
   rate = mwe09de3f0_8cef_4ce0_8060_c0a328abbb16 * Function_for_r54(mwa4c71b8d_fb74_465b_b76e_cec4e4c95484, mwcedf8ecd_67bd_4b91_aa04_d58782dec2a4, mwe09de3f0_8cef_4ce0_8060_c0a328abbb16)
   with mwa4c71b8d_fb74_465b_b76e_cec4e4c95484 = 16
43. r55: ppMEK + pERK <=> ppMEK-pERK
   rate = mwe09de3f0_8cef_4ce0_8060_c0a328abbb16 * Function_for_r55(mw6cb74b27_ffef_49bb_8ffb_622d552caa9e, mw8bff2fe0_b582_4020_8f05_83f14451b1c0, mwc40b3165_cc16_4f78_86b5_e34f2731dcbb, mwcc894c94_0ddf_42cc_913e_cdcc4d471d94, mwe09de3f0_8cef_4ce0_8060_c0a328abbb16, mwf816df4c_4593_4d23_990f_0d7c15ddde5d)
   with mw8bff2fe0_b582_4020_8f05_83f14451b1c0 = 0.033, mwc40b3165_cc16_4f78_86b5_e34f2731dcbb = 3
44. r56: ppMEK-pERK => ppMEK + ppERK
   rate = mwe09de3f0_8cef_4ce0_8060_c0a328abbb16 * Function_for_r56(mw3d07dc22_f821_49a5_9712_820ba9592353, mw6cb74b27_ffef_49bb_8ffb_622d552caa9e, mwe09de3f0_8cef_4ce0_8060_c0a328abbb16)
   with mw3d07dc22_f821_49a5_9712_820ba9592353 = 5.7
45. r57: Raf1active + Pase <=> Raf1active-Pase
   rate = mwe09de3f0_8cef_4ce0_8060_c0a328abbb16 * Function_for_r57(mw19a33ad5_5ba4_46c7_84eb_c1287f02bcd5, mwa8f70790_9f44_4548_988e_49d13016d2f1, mwaad540b6_783e_4576_8862_ad522fd897db, mwaff92910_ed3d_40b9_a29c_e4866167e828, mwbaaeb210_4806_4076_9d60_219f4ed945b6, mwe09de3f0_8cef_4ce0_8060_c0a328abbb16)
   with mwa8f70790_9f44_4548_988e_49d13016d2f1 = 71.7, mwaad540b6_783e_4576_8862_ad522fd897db = 0.2
46. r58: Raf1active-Pase => Raf1 + Pase
   rate = mwe09de3f0_8cef_4ce0_8060_c0a328abbb16 * Function_for_r58(mw19a33ad5_5ba4_46c7_84eb_c1287f02bcd5, mwe09de3f0_8cef_4ce0_8060_c0a328abbb16, mwfbc395b5_05b8_4e27_9696_c3ba52edaf74)
   with mwfbc395b5_05b8_4e27_9696_c3ba52edaf74 = 1
47. r59: ppMEK + Pase2 <=> ppMEK-Pase2
   rate = mwe09de3f0_8cef_4ce0_8060_c0a328abbb16 * Function_for_r59(mw56f1bdc0_66fd_47c0_806a_beeaf123e2f2, mwc489f472_68ce_44e7_aad1_f8d2f6dda4ff, mwcb572fe2_c3ac_40e7_8141_da7d55fce18a, mwe09de3f0_8cef_4ce0_8060_c0a328abbb16, mwf816df4c_4593_4d23_990f_0d7c15ddde5d, mwf9e2a044_7774_400b_a74e_a111b4a21f30)
   with mw56f1bdc0_66fd_47c0_806a_beeaf123e2f2 = 0.8, mwc489f472_68ce_44e7_aad1_f8d2f6dda4ff = 14.3
48. r60: ppMEK-Pase2 => pMEK + Pase2
   rate = mwe09de3f0_8cef_4ce0_8060_c0a328abbb16 * Function_for_r60(mwa17c895f_29d8_4977_a99f_cf9bf6216785, mwcb572fe2_c3ac_40e7_8141_da7d55fce18a, mwe09de3f0_8cef_4ce0_8060_c0a328abbb16)
   with mwa17c895f_29d8_4977_a99f_cf9bf6216785 = 0.058
49. r61: pMEK + Pase2 <=> pMEK-Pase2
   rate = mwe09de3f0_8cef_4ce0_8060_c0a328abbb16 * Function_for_r61(mw9b25f809_18a1_4c14_8f4b_cf18e6d93c28, mw9d9a7d08_b19a_44f1_a806_151597049345, mwa0acc0ac_5fac_4a42_a3be_e36db44994b0, mwafd23622_952d_44b3_a437_4aa12422add7, mwe09de3f0_8cef_4ce0_8060_c0a328abbb16, mwf9e2a044_7774_400b_a74e_a111b4a21f30)
   with mw9d9a7d08_b19a_44f1_a806_151597049345 = 0.5, mwafd23622_952d_44b3_a437_4aa12422add7 = 0.25
50. r62: pMEK-Pase2 => MEK + Pase2
   rate = mwe09de3f0_8cef_4ce0_8060_c0a328abbb16 * Function_for_r62(mwa0acc0ac_5fac_4a42_a3be_e36db44994b0, mwac85fd83_4e73_43f1_9c42_01773349d50f, mwe09de3f0_8cef_4ce0_8060_c0a328abbb16)
   with mwac85fd83_4e73_43f1_9c42_01773349d50f = 0.058
51. r63: ppERK + Pase3 <=> ppERK-Pase3
   rate = mwe09de3f0_8cef_4ce0_8060_c0a328abbb16 * Function_for_r63(mwa7e3103a_6394_472c_b0f4_8ed527f68604, mwd087f76b_65dc_47f1_ba21_c43774457686, mwd23d026b_c5b7_4742_aab9_b9beb18ec9bc, mwd784228d_0cb5_468a_ac70_02d8f04b3d9c, mwe09de3f0_8cef_4ce0_8060_c0a328abbb16, mwf4c4d7a7_1498_4f6c_9d72_cd5cb012146c)
   with mwd23d026b_c5b7_4742_aab9_b9beb18ec9bc = 7, mwf4c4d7a7_1498_4f6c_9d72_cd5cb012146c = 0.6
52. r64: ppERK-Pase3 => pERK + Pase3
   rate = mwe09de3f0_8cef_4ce0_8060_c0a328abbb16 * Function_for_r64(mwa7e3103a_6394_472c_b0f4_8ed527f68604, mwe09de3f0_8cef_4ce0_8060_c0a328abbb16, mwe3e5abe4_9f92_43eb_92e4_cea771f5bf14)
   with mwe3e5abe4_9f92_43eb_92e4_cea771f5bf14 = 0.27
53. r66: pERK-Pase3 => ERK + Pase3
   rate = mwe09de3f0_8cef_4ce0_8060_c0a328abbb16 * Function_for_r66(mw35f5adaa_d1c0_433c_817d_76e317f4cb15, mwa617804d_95cc_4197_a39b_264a2c66b5a3, mwe09de3f0_8cef_4ce0_8060_c0a328abbb16)
   with mwa617804d_95cc_4197_a39b_264a2c66b5a3 = 0.3
54. r65: pERK + Pase3 <=> pERK-Pase3
   rate = mwe09de3f0_8cef_4ce0_8060_c0a328abbb16 * Function_for_r65(mw254868f8_c9fb_493c_bc1d_807cc83c18e6, mw35f5adaa_d1c0_433c_817d_76e317f4cb15, mw78a41659_4abc_4614_9e83_38cbfe1c5262, mwcc894c94_0ddf_42cc_913e_cdcc4d471d94, mwd087f76b_65dc_47f1_ba21_c43774457686, mwe09de3f0_8cef_4ce0_8060_c0a328abbb16)
   with mw254868f8_c9fb_493c_bc1d_807cc83c18e6 = 5, mw78a41659_4abc_4614_9e83_38cbfe1c5262 = 0.5
55. r67: ppERK + pEGF-EGFR2-pShc-Grb2-SOS <=> ppERK-pEGF-EGFR2-pShc-Grb2-SOS
   rate = mwe09de3f0_8cef_4ce0_8060_c0a328abbb16 * Function_for_r67(mw54b0e5e9_710f_438e_a8d3_749c594667bc, mw5babe3d5_a9af_4dfd_ac01_35474ef64af2, mwbc2119ce_ade3_4e2a_a3bc_a29cd77adf72, mwd784228d_0cb5_468a_ac70_02d8f04b3d9c, mwe09de3f0_8cef_4ce0_8060_c0a328abbb16, mwfbda4e09_0cbb_49bc_ae69_f88b7a79ed21)
   with mw54b0e5e9_710f_438e_a8d3_749c594667bc = 1, mwbc2119ce_ade3_4e2a_a3bc_a29cd77adf72 = 8.898
56. r68: ppERK-pEGF-EGFR2-pShc-Grb2-SOS => ppERK + pEGF-EGFR2 + pShc + Grb2 + pSOS
   rate = mwe09de3f0_8cef_4ce0_8060_c0a328abbb16 * Function_for_r68(mw1ddaf9f4_dcab_4dc2_a6fa_5ce85b9d7a3a, mw5babe3d5_a9af_4dfd_ac01_35474ef64af2, mwe09de3f0_8cef_4ce0_8060_c0a328abbb16)
   with mw1ddaf9f4_dcab_4dc2_a6fa_5ce85b9d7a3a = 0.0426
57. r69: ppERK + pEGF-EGFR2-Grb2-SOS <=> ppERK-pEGF-EGFR2-Grb2-SOS
   rate = mwe09de3f0_8cef_4ce0_8060_c0a328abbb16 * Function_for_r69(mw31261227_9cd6_4059_a0bb_04dbf4888080, mw60892818_7ef4_4f65_8003_9700a708c66c, mw6843d346_6e9f_43d5_97f6_1059f164aa16, mwd784228d_0cb5_468a_ac70_02d8f04b3d9c, mwe09de3f0_8cef_4ce0_8060_c0a328abbb16, mwf8cc7834_bf4f_4ccd_8235_d0890badf0f6)
   with mw60892818_7ef4_4f65_8003_9700a708c66c = 8.898, mw6843d346_6e9f_43d5_97f6_1059f164aa16 = 1
58. r70: ppERK-pEGF-EGFR2-Grb2-SOS => ppERK + pEGF-EGFR2 + Grb2 + pSOS
   rate = mwe09de3f0_8cef_4ce0_8060_c0a328abbb16 * Function_for_r70(mw31261227_9cd6_4059_a0bb_04dbf4888080, mwdaa378da_64fe_4ea4_b79d_c25733837b9f, mwe09de3f0_8cef_4ce0_8060_c0a328abbb16)
   with mwdaa378da_64fe_4ea4_b79d_c25733837b9f = 0.0426
59. r71: pSOS => SOS
   rate = mwe09de3f0_8cef_4ce0_8060_c0a328abbb16 * Function_for_r71(mw31ac308f_da36_4f73_830f_67f3e5b945d9, mw3f5e2165_9bb6_4ac3_992e_50943dd2ea05, mwe09de3f0_8cef_4ce0_8060_c0a328abbb16)
   with mw3f5e2165_9bb6_4ac3_992e_50943dd2ea05 = 0.002
60. r72: ProEGFR => EGFR
   rate = mwe09de3f0_8cef_4ce0_8060_c0a328abbb16 * Function_for_r72(mw0a0ca6ba_cb28_44c7_a0c0_1593cb720966, mwe09de3f0_8cef_4ce0_8060_c0a328abbb16, mwe49ede89_014e_40f2_acfd_0d1a0cd11fe7)
   with mwe49ede89_014e_40f2_acfd_0d1a0cd11fe7 = 0.005
61. r73: pEGF-EGFR2-pShc-Grb2-SOS + cbl <=> pEGF-EGFR2-pShc-Grb2-SOS-cbl
   rate = mwe09de3f0_8cef_4ce0_8060_c0a328abbb16 * Function_for_r73(mw19122f7d_f92e_4dc0_922f_6b681db65b0b, mw90873203_7a5d_4fca_a789_5e989ff0c999, mw92d81b3b_fa59_4637_8540_8cb8482490d9, mwb1bc2058_e6d8_4680_9e6c_d27bb366cde0, mwe09de3f0_8cef_4ce0_8060_c0a328abbb16, mwfbda4e09_0cbb_49bc_ae69_f88b7a79ed21)
   with mw90873203_7a5d_4fca_a789_5e989ff0c999 = 0.5, mw92d81b3b_fa59_4637_8540_8cb8482490d9 = 0.005
62. r74: pEGF-EGFR2-pShc-Grb2-SOS-cbl + EPn <=> pEGF-EGFR2-pShc-Grb2-SOS-cbl-EPn
   rate = mwe09de3f0_8cef_4ce0_8060_c0a328abbb16 * Function_for_r74(mw06b8aada_c92a_48eb_8ee7_af3778cfe62f, mw1351daea_68be_404a_b7b0_105920ff3371, mwb1bc2058_e6d8_4680_9e6c_d27bb366cde0, mwb2366216_0b3c_4f28_8303_fec92c68dd57, mwcc2a950d_261b_4fd7_9c08_9f3c194ba09d, mwe09de3f0_8cef_4ce0_8060_c0a328abbb16)
   with mw1351daea_68be_404a_b7b0_105920ff3371 = 0.1, mwcc2a950d_261b_4fd7_9c08_9f3c194ba09d = 5
63. r75: pEGF-EGFR2-pShc-Grb2-SOS-cbl-EPn => cbl + Grb2-SOS + EPn + pShc
   rate = mwe09de3f0_8cef_4ce0_8060_c0a328abbb16 * Function_for_r75(mw06b8aada_c92a_48eb_8ee7_af3778cfe62f, mwc6b3c76f_af7b_488c_8751_28f1d9ab90a1, mwe09de3f0_8cef_4ce0_8060_c0a328abbb16)
   with mwc6b3c76f_af7b_488c_8751_28f1d9ab90a1 = 0.001
64. r76: pEGF-EGFR2-Grb2-SOS + cbl <=> pEGF-EGFR2-Grb2-SOS-cbl
   rate = mwe09de3f0_8cef_4ce0_8060_c0a328abbb16 * Function_for_r76(mw19122f7d_f92e_4dc0_922f_6b681db65b0b, mw481cd12b_61ba_44e5_93bf_8b88c6c4a4e7, mw587125c7_6092_4627_9cdd_2415b77a8307, mwe09de3f0_8cef_4ce0_8060_c0a328abbb16, mwf8cc7834_bf4f_4ccd_8235_d0890badf0f6, mwf9c81339_e73a_45b5_a714_0854b718d44f)
   with mw587125c7_6092_4627_9cdd_2415b77a8307 = 0.005, mwf9c81339_e73a_45b5_a714_0854b718d44f = 0.5
65. r77: pEGF-EGFR2-Grb2-SOS-cbl + EPn <=> pEGF-EGFR2-Grb2-SOS-cbl-EPn
   rate = mwe09de3f0_8cef_4ce0_8060_c0a328abbb16 * Function_for_r77(mw1d5948e7_5504_4224_9d71_227911b4f1ee, mw481cd12b_61ba_44e5_93bf_8b88c6c4a4e7, mwa575cf96_3d57_4222_ac71_bd17006ef035, mwb2366216_0b3c_4f28_8303_fec92c68dd57, mwe09de3f0_8cef_4ce0_8060_c0a328abbb16, mwf7658bc6_acb6_411e_ae2c_9d8de7738d5f)
   with mwa575cf96_3d57_4222_ac71_bd17006ef035 = 5, mwf7658bc6_acb6_411e_ae2c_9d8de7738d5f = 0.1
66. r78: pEGF-EGFR2-Grb2-SOS-cbl-EPn => cbl + Grb2-SOS + EPn
   rate = mwe09de3f0_8cef_4ce0_8060_c0a328abbb16 * Function_for_r78(mw1d5948e7_5504_4224_9d71_227911b4f1ee, mwa137184a_0eb0_4bcb_971c_8e19231b2c07, mwe09de3f0_8cef_4ce0_8060_c0a328abbb16)
   with mwa137184a_0eb0_4bcb_971c_8e19231b2c07 = 0.001
67. r79: pEGF-EGFR2 + cbl <=> pEGF-EGFR2-cbl
   rate = mwe09de3f0_8cef_4ce0_8060_c0a328abbb16 * Function_for_r79(mw19122f7d_f92e_4dc0_922f_6b681db65b0b, mw97b9ab43_02ae_4e42_a524_6b781633a255, mwbfcf6773_1915_432c_b1d2_1f246094cc74, mwe09de3f0_8cef_4ce0_8060_c0a328abbb16, mwec1b368b_8f73_47eb_9636_9956389836eb, mwfa680314_051c_4b10_afc9_7e7fbee49e3f)
   with mw97b9ab43_02ae_4e42_a524_6b781633a255 = 0.005, mwfa680314_051c_4b10_afc9_7e7fbee49e3f = 0.5
68. r80: pEGF-EGFR2-cbl + EPn <=> pEGF-EGFR2-cbl-EPn
   rate = mwe09de3f0_8cef_4ce0_8060_c0a328abbb16 * Function_for_r80(mw56f1be7e_e303_4a72_be17_5bd08e3eb1f2, mwa455ec7e_1a12_4659_95a2_a5695d09ca60, mwb2366216_0b3c_4f28_8303_fec92c68dd57, mwcc0d3fcd_9b9e_4390_b588_e57b57d89d22, mwe09de3f0_8cef_4ce0_8060_c0a328abbb16, mwec1b368b_8f73_47eb_9636_9956389836eb)
   with mw56f1be7e_e303_4a72_be17_5bd08e3eb1f2 = 0.1, mwcc0d3fcd_9b9e_4390_b588_e57b57d89d22 = 5
69. r81: pEGF-EGFR2-cbl-EPn => cbl + EPn
   rate = mwe09de3f0_8cef_4ce0_8060_c0a328abbb16 * Function_for_r81(mw1decb177_5075_41f3_a348_ca13b8f4497e, mwa455ec7e_1a12_4659_95a2_a5695d09ca60, mwe09de3f0_8cef_4ce0_8060_c0a328abbb16)
   with mw1decb177_5075_41f3_a348_ca13b8f4497e = 0.001
70. r82: pEGF-EGFR2 + PI3K <=> pEGF-EGFR2-PI3K
   rate = mwe09de3f0_8cef_4ce0_8060_c0a328abbb16 * Function_for_r82(mw001b8124_b461_482a_8c8e_30bffc6718f7, mw0dc4e5eb_4366_4799_bebc_cfcffe5c06f5, mw2ba1db9a_4483_44fa_a3a2_b4a5ea66898c, mw40eca7d6_80b2_4926_9c2f_330422db0814, mwbfcf6773_1915_432c_b1d2_1f246094cc74, mwe09de3f0_8cef_4ce0_8060_c0a328abbb16)
   with mw001b8124_b461_482a_8c8e_30bffc6718f7 = 14, mw40eca7d6_80b2_4926_9c2f_330422db0814 = 0.1743
71. r83: pEGF-EGFR2-PI3K <=> pEGF-EGFR2-pPI3K
   rate = mwe09de3f0_8cef_4ce0_8060_c0a328abbb16 * Function_for_r83(mw0dc4e5eb_4366_4799_bebc_cfcffe5c06f5, mw1e591998_65c0_484e_8a3b_537a38d94de1, mw91a84697_3231_4fa6_b6ff_d69ee86056dc, mwe09de3f0_8cef_4ce0_8060_c0a328abbb16, mwf3d00ca5_89dc_4693_92ec_a47db8150144)
   with mw91a84697_3231_4fa6_b6ff_d69ee86056dc = 0.0003372, mwf3d00ca5_89dc_4693_92ec_a47db8150144 = 33.72
72. r84: pEGF-EGFR2-PI3K <=> pEGF-EGFR2 + pPI3K
   rate = mwe09de3f0_8cef_4ce0_8060_c0a328abbb16 * Function_for_r84(mw0dc4e5eb_4366_4799_bebc_cfcffe5c06f5, mw78e207c4_4faf_4b48_8e22_1ee666e9cc4c, mw901b5284_bdae_4040_b77d_10f1ec267f06, mw94cadd24_0432_4f89_a6fc_96cb0475c44e, mwbfcf6773_1915_432c_b1d2_1f246094cc74, mwe09de3f0_8cef_4ce0_8060_c0a328abbb16)
   with mw901b5284_bdae_4040_b77d_10f1ec267f06 = 0.09, mw94cadd24_0432_4f89_a6fc_96cb0475c44e = 0.1764
73. r85: TP4 + pPI3K <=> TP4-pPI3K
   rate = mwe09de3f0_8cef_4ce0_8060_c0a328abbb16 * Function_for_r85(mw688106ee_719d_4995_b1a0_faeefdb0af5a, mw78e207c4_4faf_4b48_8e22_1ee666e9cc4c, mw85c8ff7d_8d7c_4403_8a58_4996a3e6ac28, mwbd6bb050_89bd_41df_8cea_d2e1fb77bafe, mwe09de3f0_8cef_4ce0_8060_c0a328abbb16, mwfc4a9c3d_3ebb_4033_8b7d_f4d7613d2078)
   with mw688106ee_719d_4995_b1a0_faeefdb0af5a = 1, mw85c8ff7d_8d7c_4403_8a58_4996a3e6ac28 = 0.038
74. r86: TP4-pPI3K => TP4-PI3K
   rate = mwe09de3f0_8cef_4ce0_8060_c0a328abbb16 * Function_for_r86(mw4f6f44d9_408e_49b2_bedf_d34b2448725e, mwbd6bb050_89bd_41df_8cea_d2e1fb77bafe, mwe09de3f0_8cef_4ce0_8060_c0a328abbb16)
   with mw4f6f44d9_408e_49b2_bedf_d34b2448725e = 0.595
75. r87: TP4-PI3K <=> TP4 + PI3K
   rate = mwe09de3f0_8cef_4ce0_8060_c0a328abbb16 * Function_for_r87(mw2ba1db9a_4483_44fa_a3a2_b4a5ea66898c, mw7033dfd6_53c5_433b_a132_f8cb34dea20f, mwbd416b7b_f9b6_4464_b9e8_be4ac001d13d, mwd3e2533f_8d57_407c_834d_e0dde30b7f4a, mwe09de3f0_8cef_4ce0_8060_c0a328abbb16, mwfc4a9c3d_3ebb_4033_8b7d_f4d7613d2078)
   with mwbd416b7b_f9b6_4464_b9e8_be4ac001d13d = 2.297e-06, mwd3e2533f_8d57_407c_834d_e0dde30b7f4a = 4.7e-06
76. r88: pPI3K + PIP2 <=> pPI3K-PIP2
   rate = mwe09de3f0_8cef_4ce0_8060_c0a328abbb16 * Function_for_r88(mw014cc419_b720_4b90_9192_2ec6e706c87d, mw0573df9d_f365_40b7_83d4_3846a05aefdc, mw64664eb9_353a_4f1d_a8dc_e22bcb06e2c2, mw78e207c4_4faf_4b48_8e22_1ee666e9cc4c, mwb561d9f3_a9ed_4bdb_8d40_87be5cc3237a, mwe09de3f0_8cef_4ce0_8060_c0a328abbb16)
   with mw0573df9d_f365_40b7_83d4_3846a05aefdc = 3.5, mw64664eb9_353a_4f1d_a8dc_e22bcb06e2c2 = 25
77. r89: pPI3K-PIP2 => pPI3K + PIP3
   rate = mwe09de3f0_8cef_4ce0_8060_c0a328abbb16 * Function_for_r89(mw014cc419_b720_4b90_9192_2ec6e706c87d, mw134431c3_e8e5_4375_89a0_2c51a03d65dd, mwe09de3f0_8cef_4ce0_8060_c0a328abbb16)
   with mw134431c3_e8e5_4375_89a0_2c51a03d65dd = 25
78. r90: Akt + PIP3 <=> Aktm
   rate = mwe09de3f0_8cef_4ce0_8060_c0a328abbb16 * Function_for_r90(mw22510791_ef7e_4373_907c_9eecbc8adda7, mw62bf5275_ce02_4e86_b3b6_3f87a335e1de, mwcef73e0e_d195_4077_ae71_723664ee1602, mwd7f41594_8377_4e2e_9528_45d5a82ffdb4, mwe09de3f0_8cef_4ce0_8060_c0a328abbb16, mwf59d397b_cfee_4a84_9279_134cc951db8c)
   with mw22510791_ef7e_4373_907c_9eecbc8adda7 = 10, mwf59d397b_cfee_4a84_9279_134cc951db8c = 3
79. r91: Aktm + PDK1 <=> Aktm-PDK1
   rate = mwe09de3f0_8cef_4ce0_8060_c0a328abbb16 * Function_for_r91(mw62bf5275_ce02_4e86_b3b6_3f87a335e1de, mw6353aa36_d4a4_4254_8a1f_1f7f571d4233, mw6e01967b_3e2a_433d_bec6_9f9cf3ba243c, mw8d6eacb6_7184_4564_8cde_53e93add2146, mwe09de3f0_8cef_4ce0_8060_c0a328abbb16, mwe2aded94_f2b5_4513_8670_71a86abf7968)
   with mw8d6eacb6_7184_4564_8cde_53e93add2146 = 1, mwe2aded94_f2b5_4513_8670_71a86abf7968 = 10
80. r92: Aktm-PDK1 => pAktm-PDK1
   rate = mwe09de3f0_8cef_4ce0_8060_c0a328abbb16 * Function_for_r92(mw3c3648cb_6d56_4d9d_be47_129483778fd6, mw6353aa36_d4a4_4254_8a1f_1f7f571d4233, mwe09de3f0_8cef_4ce0_8060_c0a328abbb16)
   with mw3c3648cb_6d56_4d9d_be47_129483778fd6 = 10
81. r93: pAktm-PDK1 <=> pAktm + PDK1
   rate = mwe09de3f0_8cef_4ce0_8060_c0a328abbb16 * Function_for_r93(mw11f8de84_6639_486d_bf17_8f7021f54b66, mw3d81860d_d786_4fcc_b8bb_64f1a2d7739d, mw6e01967b_3e2a_433d_bec6_9f9cf3ba243c, mw98405e53_330b_4a64_a700_a62bb3f21426, mwc1935afc_56b1_4a87_923c_ae6d82455d80, mwe09de3f0_8cef_4ce0_8060_c0a328abbb16)
   with mw11f8de84_6639_486d_bf17_8f7021f54b66 = 0.005, mw98405e53_330b_4a64_a700_a62bb3f21426 = 0.1
82. r94: pAktm <=> pAkt + PIP3
   rate = mwe09de3f0_8cef_4ce0_8060_c0a328abbb16 * Function_for_r94(mw11e520e6_b1f1_4802_af71_92a2bd9cb644, mw16796ffe_4764_4a9f_942e_149f42c1cd28, mw3d81860d_d786_4fcc_b8bb_64f1a2d7739d, mw65e1222f_39ad_4a29_ae76_04b7d591af38, mwd7f41594_8377_4e2e_9528_45d5a82ffdb4, mwe09de3f0_8cef_4ce0_8060_c0a328abbb16)
   with mw11e520e6_b1f1_4802_af71_92a2bd9cb644 = 0.001, mw65e1222f_39ad_4a29_ae76_04b7d591af38 = 1
83. r95: pAkt-Takt => Akt-Takt
   rate = mwe09de3f0_8cef_4ce0_8060_c0a328abbb16 * Function_for_r95(mw6a4e035b_11a7_4155_9a78_cfba13631cb1, mwa6e82fc9_a0ce_461c_93c8_17f3c807c1a1, mwe09de3f0_8cef_4ce0_8060_c0a328abbb16)
   with mw6a4e035b_11a7_4155_9a78_cfba13631cb1 = 0.05
84. r96: Akt-Takt <=> Akt + Takt
   rate = mwe09de3f0_8cef_4ce0_8060_c0a328abbb16 * Function_for_r96(mw11a8b702_b8ac_4513_b4aa_063e51089812, mw236a3250_4c96_4f6e_b94c_ab3d12852801, mw6eebbe41_cf28_46e8_930c_26f50e08d602, mw751c2663_d807_482f_991b_c8032cb6d996, mwcef73e0e_d195_4077_ae71_723664ee1602, mwe09de3f0_8cef_4ce0_8060_c0a328abbb16)
   with mw6eebbe41_cf28_46e8_930c_26f50e08d602 = 0.001, mw751c2663_d807_482f_991b_c8032cb6d996 = 0.001
85. r97: pAkt + Takt <=> pAkt-Takt
   rate = mwe09de3f0_8cef_4ce0_8060_c0a328abbb16 * Function_for_r97(mw11a8b702_b8ac_4513_b4aa_063e51089812, mw16796ffe_4764_4a9f_942e_149f42c1cd28, mwa6e82fc9_a0ce_461c_93c8_17f3c807c1a1, mwb1b46773_a218_4f99_a000_a98fbc1275d7, mwd2d0b340_bbdb_40bd_9eac_992a2a402b94, mwe09de3f0_8cef_4ce0_8060_c0a328abbb16)
   with mwb1b46773_a218_4f99_a000_a98fbc1275d7 = 1, mwd2d0b340_bbdb_40bd_9eac_992a2a402b94 = 10
86. r98: pAktm + Takt <=> pAktm-Takt
   rate = mwe09de3f0_8cef_4ce0_8060_c0a328abbb16 * Function_for_r98(mw11a8b702_b8ac_4513_b4aa_063e51089812, mw193f2553_1ab3_4b07_9b4b_201ee9e08c96, mw1a0cb97a_b657_430b_963c_92217f643081, mw3d81860d_d786_4fcc_b8bb_64f1a2d7739d, mwb7292ff5_dd13_41aa_b9b8_2c0c75d35fb1, mwe09de3f0_8cef_4ce0_8060_c0a328abbb16)
   with mw193f2553_1ab3_4b07_9b4b_201ee9e08c96 = 10, mwb7292ff5_dd13_41aa_b9b8_2c0c75d35fb1 = 1
87. r99: pAktm-Takt => Aktm-Takt
   rate = mwe09de3f0_8cef_4ce0_8060_c0a328abbb16 * Function_for_r99(mw1a0cb97a_b657_430b_963c_92217f643081, mwe09de3f0_8cef_4ce0_8060_c0a328abbb16, mwf4069175_b898_4633_ac1e_20f44431c36a)
   with mwf4069175_b898_4633_ac1e_20f44431c36a = 0.05
88. r100: Aktm-Takt <=> Aktm + Takt
   rate = mwe09de3f0_8cef_4ce0_8060_c0a328abbb16 * Function_for_r100(mw11a8b702_b8ac_4513_b4aa_063e51089812, mw4d614bfc_3e20_450e_8890_6326afd0a0d7, mw62bf5275_ce02_4e86_b3b6_3f87a335e1de, mw6d852e8c_c64a_4926_80c4_781a9c04b20e, mw9b937ca3_0d82_46d5_8f5a_0f9701002797, mwe09de3f0_8cef_4ce0_8060_c0a328abbb16)
   with mw4d614bfc_3e20_450e_8890_6326afd0a0d7 = 0.001, mw6d852e8c_c64a_4926_80c4_781a9c04b20e = 0.001
89. r101: pAktm-PDK1 + Takt <=> pAktm-PDK1-Takt
   rate = mwe09de3f0_8cef_4ce0_8060_c0a328abbb16 * Function_for_r101(mw11a8b702_b8ac_4513_b4aa_063e51089812, mw3676a900_b098_4a74_a511_e15984ca0cd2, mw57a44eb0_ace7_4294_905a_219e87d3c281, mwc1935afc_56b1_4a87_923c_ae6d82455d80, mwe09de3f0_8cef_4ce0_8060_c0a328abbb16, mwf68a0726_94b5_4be1_933f_1ac48053601d)
   with mw3676a900_b098_4a74_a511_e15984ca0cd2 = 10, mwf68a0726_94b5_4be1_933f_1ac48053601d = 1
90. r102: pAktm-PDK1-Takt => Aktm-PDK1-Takt
   rate = mwe09de3f0_8cef_4ce0_8060_c0a328abbb16 * Function_for_r102(mw57a44eb0_ace7_4294_905a_219e87d3c281, mwb4f0353c_d140_44cc_ab75_566fcc2909c5, mwe09de3f0_8cef_4ce0_8060_c0a328abbb16)
   with mwb4f0353c_d140_44cc_ab75_566fcc2909c5 = 0.05
91. r103: Aktm-PDK1-Takt <=> Aktm-PDK1 + Takt
   rate = mwe09de3f0_8cef_4ce0_8060_c0a328abbb16 * Function_for_r103(mw11a8b702_b8ac_4513_b4aa_063e51089812, mw6165953d_ce44_4b21_a18a_c401c04993f1, mw6353aa36_d4a4_4254_8a1f_1f7f571d4233, mw99a30aef_212a_4577_bcfd_8c5764057cca, mwd746a5d5_5e65_4a4c_9f84_0e4a3cb7d2fc, mwe09de3f0_8cef_4ce0_8060_c0a328abbb16)
   with mw6165953d_ce44_4b21_a18a_c401c04993f1 = 0.001, mw99a30aef_212a_4577_bcfd_8c5764057cca = 0.001
92. r104: Raf1active + pAkt_total => pRaf1active + pAkt_total
   rate = mwe09de3f0_8cef_4ce0_8060_c0a328abbb16 * Function_for_r104(mw2034bbe7_27cc_410c_9870_1f8a5986dfa5, mw94b0216f_3353_4b36_b9b7_fd34a0510b08, mwa6994523_5d45_4000_af0c_3e94073bf183, mwaff92910_ed3d_40b9_a29c_e4866167e828, mwe09de3f0_8cef_4ce0_8060_c0a328abbb16)
   with mw2034bbe7_27cc_410c_9870_1f8a5986dfa5 = 0.2, mw94b0216f_3353_4b36_b9b7_fd34a0510b08 = 0.1
93. r105: pRaf1active => Raf1active
   rate = mwe09de3f0_8cef_4ce0_8060_c0a328abbb16 * Function_for_r105(mw0cea56f3_1cdb_410e_a5a4_f3635ba5c94b, mwdf92bdc0_f426_45b0_9ad0_876521f41312, mwe09de3f0_8cef_4ce0_8060_c0a328abbb16)
   with mw0cea56f3_1cdb_410e_a5a4_f3635ba5c94b = 1
94. 106: pEGF-EGFR2 + STAT3c <=> pEGF-EGFR2-STAT3c
   rate = mwe09de3f0_8cef_4ce0_8060_c0a328abbb16 * Function_for_106(mw13abe2a6_9905_40e5_8c23_3fc8834b572a, mw2c88e0e2_e9c3_4e4c_bb2e_b0cd1f6420f4, mw2fd710a6_7fe2_4484_bca6_59c187bade8b, mw50a0e884_a88c_46a7_b985_788868bc1029, mwbfcf6773_1915_432c_b1d2_1f246094cc74, mwe09de3f0_8cef_4ce0_8060_c0a328abbb16)
   with mw2c88e0e2_e9c3_4e4c_bb2e_b0cd1f6420f4 = 11.74, mw50a0e884_a88c_46a7_b985_788868bc1029 = 5.5
95. 107: pEGF-EGFR2-STAT3c => pEGF-EGFR2 + pSTAT3c
   rate = mwe09de3f0_8cef_4ce0_8060_c0a328abbb16 * Function_for_107(mw2fd710a6_7fe2_4484_bca6_59c187bade8b, mw95e2190d_8e39_419b_ad26_7cc141f7b87b, mwe09de3f0_8cef_4ce0_8060_c0a328abbb16)
   with mw95e2190d_8e39_419b_ad26_7cc141f7b87b = 0.4
96. 108: pEGF-EGFR2 + pSTAT3c <=> pEGF-EGFR2-pSTAT3c
   rate = mwe09de3f0_8cef_4ce0_8060_c0a328abbb16 * Function_for_108(mw341082a0_8017_4cc7_9d00_b1211a196072, mw76d68ace_272d_4178_bba2_74dfdf260c70, mwb6a9aa2c_62e7_410f_9c33_dbe36dfcc4af, mwbfcf6773_1915_432c_b1d2_1f246094cc74, mwe09de3f0_8cef_4ce0_8060_c0a328abbb16, mwe37b936f_7781_4a01_b59b_96bd7db0c49e)
   with mw76d68ace_272d_4178_bba2_74dfdf260c70 = 5, mwe37b936f_7781_4a01_b59b_96bd7db0c49e = 0.5
97. 109: pSTAT3c + PP1 <=> pSTAT3c-PP1
   rate = mwe09de3f0_8cef_4ce0_8060_c0a328abbb16 * Function_for_109(mwa5016035_3f9f_44fc_9f69_1d7a0155eb36, mwb6701ead_d3f2_4eb3_8b08_341cea49a4b2, mwb6a9aa2c_62e7_410f_9c33_dbe36dfcc4af, mwcea1f1c1_2f85_4af1_98ea_ef14cf580c09, mwdc34472c_a6f9_4002_951d_e0e8da64eb42, mwe09de3f0_8cef_4ce0_8060_c0a328abbb16)
   with mwa5016035_3f9f_44fc_9f69_1d7a0155eb36 = 0.2, mwb6701ead_d3f2_4eb3_8b08_341cea49a4b2 = 1
98. 110: pSTAT3c-PP1 => STAT3c + PP1
   rate = mwe09de3f0_8cef_4ce0_8060_c0a328abbb16 * Function_for_110(mw26164d03_adda_4a21_b5ac_59e1d5a8d8ab, mwdc34472c_a6f9_4002_951d_e0e8da64eb42, mwe09de3f0_8cef_4ce0_8060_c0a328abbb16)
   with mw26164d03_adda_4a21_b5ac_59e1d5a8d8ab = 0.003
99. 111: 2 pSTAT3c <=> pSTAT3c-pSTAT3c
   rate = mwe09de3f0_8cef_4ce0_8060_c0a328abbb16 * Function_for_111(mw4f575c55_7dff_45d7_94ad_cda9621d5b63, mw74ea5b55_ead0_4b6f_8da0_fd1dcf7e231d, mw9fe16c2b_7271_4e4f_b6de_c149721a3198, mwb6a9aa2c_62e7_410f_9c33_dbe36dfcc4af, mwe09de3f0_8cef_4ce0_8060_c0a328abbb16)
   with mw74ea5b55_ead0_4b6f_8da0_fd1dcf7e231d = 0.1, mw9fe16c2b_7271_4e4f_b6de_c149721a3198 = 20